quercitrin
organism not stated, Comparative Toxicogenomics Database, MeSH C012526

Effects on cell and tissue processes:
- quercitrin inhibits the reaction [[TNF protein co-treated with IL1B protein co-treated with IFNG protein] results in decreased cell population proliferation], in Pancreas, Islets of Langerhans, Cell Line, Tumor (PMID 23138875)
- quercitrin inhibits the reaction [[TNF protein co-treated with IL1B protein co-treated with IFNG protein] results in increased nitric oxide biosynthetic process], in Pancreas, Islets of Langerhans, Cell Line, Tumor (PMID 23138875)
- quercitrin inhibits the reaction [[TNF protein co-treated with IL1B protein co-treated with IFNG protein] results in increased reactive oxygen species biosynthetic process], in Pancreas, Islets of Langerhans, Cell Line, Tumor (PMID 23138875)
- quercitrin inhibits the reaction [[TNF protein co-treated with IL1B protein co-treated with IFNG protein] results in increased release of cytochrome c from mitochondria], in Pancreas, Islets of Langerhans, Cell Line, Tumor (PMID 23138875)
